A compound

Properties:
* Formula: C15H20O3
* Exact mass: 248.1412
* Mol weight: 248.32

Classification:
* Phytochemical compounds > Terpenoids > Sesquiterpenoids (C15) > Germacrenes

The compound described above: Tamaulipin A
KEGG compound C09556

Cross-references:
* CAS: 19888-11-0
* PubChem: 11747
* ChEBI: 9394
* KNApSAcK: C00003371
* J-GLOBAL: J38.681B
